Ortholog: metallothionein
KEGG ortholog K21904
Symbol: smtA

## Genes in model organisms
* Pseudomonas aeruginosa PAO1: PA2140
